BotOMT, O-methyltransferase (MITE MITE0000045; uniprot K4MJZ1, genpept AFV25479.1)

Organism: Streptomyces sp. BC16019
Cluster: bottromycin A2 (MIBiG BGC0000469)

Reaction 1: methylation. O-methylating SAM-dependent carboxyl methyltransferase from Streptomyces sp. BC16019 - Bottromycin precursor D-Asp O-methylation
  CC(C)[C@@H]1NC(=O)[C@@H]2[C@H](C)CCN2C(=O)CN/C(=N\[C@H](C(=O)N[C@H](C(=O)N[C@H](CC(=O)O)c2nccs2)[C@@H](C)c2ccccc2)C(C)(C)C)[C@H](C(C)(C)C)NC1=O => COC(=O)C[C@@H](NC(=O)[C@@H](NC(=O)[C@@H](/N=C1\NCC(=O)N2CC[C@@H](C)[C@H]2C(=O)N[C@@H](C(C)C)C(=O)N[C@H]1C(C)(C)C)C(C)(C)C)[C@@H](C)c1ccccc1)c1nccs1 (bottromycin A2 precursor after oxidative decarboxylation, last step of catalytic cascade)
  reaction SMARTS: [#6:44]-[#6@H:18](\[#7:17]=[#6:16]-1/[#7:15]-[#6:14]-[#6:12](=[O:13])-[#7:11]-2-[#6:10]-[#6:9]-[#6@@H:7](-[#6:8])-[#6@H:6]-2-[#6:4](=[O:5])-[#7:3]-[#6@@H:2](-[#6:1])-[#6:48](=[O:49])-[#7:47]-[#6@H:45]-1-[#6:46])-[#6:19](=[O:20])-[#7:21]-[#6@@H:22](-[#6@@H:36](-[#6:37])-[c:38]1[c:39][c:40][c:41][c:42][c:43]1)-[#6:23](=[O:24])-[#7:25]-[#6@H:26](-[#6:27]-[#6:28](-[#8H:30])=[O:29])-[c:31]1[n:32][c:33][c:34][s:35]1>>[#6]-[#8:30]-[#6:28](=[O:29])-[#6:27]-[#6@@H:26](-[#7:25]-[#6:23](=[O:24])-[#6@@H:22](-[#7:21]-[#6:19](=[O:20])-[#6@H:18](-[#6:44])\[#7:17]=[#6:16]-1/[#7:15]-[#6:14]-[#6:12](=[O:13])-[#7:11]-2-[#6:10]-[#6:9]-[#6@@H:7](-[#6:8])-[#6@H:6]-2-[#6:4](=[O:5])-[#7:3]-[#6@@H:2](-[#6:1])-[#6:48](=[O:49])-[#7:47]-[#6@H:45]-1-[#6:46])-[#6@@H:36](-[#6:37])-[c:38]1[c:39][c:40][c:41][c:42][c:43]1)-[c:31]1[n:32][c:33][c:34][s:35]1
  evidence: Inference from genomic data and chemical structure; doi:10.1039/d0np00097c

References: doi:10.1039/d0np00097c